Pathway: CTP biosynthesis via salvage pathway
Organism: Listeria innocua serovar 6a (strain ATCC BAA-680 / CLIP 11262)

Class: Pyrimidine metabolism

Sub-pathway: CTP from cytidine
Step 1 of 3: Uridine kinase, gene udk (lin1532), UniProt Q92BL6, EC 2.7.1.48
  uridine + ATP = UMP + ADP + H(+) [RHEA:16825]
  cytidine + ATP = CMP + ADP + H(+) [RHEA:24674]
  Location: Cytoplasm
  Evidence for the pathway: by sequence model
